N(7)-methylguanine-tRNA biosynthesis in Buchnera aphidicola subsp. Acyrthosiphon pisum (strain Tuc7)

Class: tRNA modification

Member: tRNA (guanine-N(7)-)-methyltransferase, gene trmB (BUAPTUC7_545), UniProt B8D875, EC 2.1.1.33
  guanosine(46) in tRNA + S-adenosyl-L-methionine = N(7)-methylguanosine(46) in tRNA + S-adenosyl-L-homocysteine [RHEA:42708]
  Function: Catalyzes the formation of N(7)-methylguanine at position 46 (m7G46) in tRNA.
  Evidence for the pathway: by sequence model
